SIAH3
Organism: Homo sapiens
Identifier: Q8IW03
Protein name: Seven in absentia homolog 3

Regulation collected from pathway and interaction resources:
- BIRC6+RPS27A complex activates SIAH3 [SIGNOR; PMID 34199813]
- BIRC6+UBA52 complex activates SIAH3 [SIGNOR; PMID 34199813]
- BIRC6+UBB complex activates SIAH3 [SIGNOR; PMID 34199813]
- BIRC6+UBC complex activates SIAH3 [SIGNOR; PMID 34199813]
- RPS27A+UBE2A complex activates SIAH3 [SIGNOR; PMID 34199813]
- RPS27A+UBE2B complex activates SIAH3 [SIGNOR; PMID 34199813]
- RPS27A+UBE2C complex activates SIAH3 [SIGNOR; PMID 34199813]
- RPS27A+UBE2D1 complex activates SIAH3 [SIGNOR; PMID 34199813]
- RPS27A+UBE2D2 complex activates SIAH3 [SIGNOR; PMID 34199813]
- RPS27A+UBE2D3 complex activates SIAH3 [SIGNOR; PMID 34199813]
- RPS27A+UBE2D4 complex activates SIAH3 [SIGNOR; PMID 34199813]
- RPS27A+UBE2E1 complex activates SIAH3 [SIGNOR; PMID 34199813]
- RPS27A+UBE2E2 complex activates SIAH3 [SIGNOR; PMID 34199813]
- RPS27A+UBE2E3 complex activates SIAH3 [SIGNOR; PMID 34199813]
- RPS27A+UBE2G1 complex activates SIAH3 [SIGNOR; PMID 34199813]
- RPS27A+UBE2G2 complex activates SIAH3 [SIGNOR; PMID 34199813]
- RPS27A+UBE2H complex activates SIAH3 [SIGNOR; PMID 34199813]
- RPS27A+UBE2I complex activates SIAH3 [SIGNOR; PMID 34199813]
- RPS27A+UBE2J1 complex activates SIAH3 [SIGNOR; PMID 34199813]
- RPS27A+UBE2J2 complex activates SIAH3 [SIGNOR; PMID 34199813]
- RPS27A+UBE2K complex activates SIAH3 [SIGNOR; PMID 34199813]
- RPS27A+UBE2L3 complex activates SIAH3 [SIGNOR; PMID 34199813]
- RPS27A+UBE2L5 complex activates SIAH3 [SIGNOR; PMID 34199813]
- RPS27A+UBE2L6 complex activates SIAH3 [SIGNOR; PMID 34199813]
- RPS27A+UBE2M complex activates SIAH3 [SIGNOR; PMID 34199813]
- RPS27A+UBE2N complex activates SIAH3 [SIGNOR; PMID 34199813]
- RPS27A+UBE2NL complex activates SIAH3 [SIGNOR; PMID 34199813]
- RPS27A+UBE2Q1 complex activates SIAH3 [SIGNOR; PMID 34199813]
- RPS27A+UBE2Q2 complex activates SIAH3 [SIGNOR; PMID 34199813]
- RPS27A+UBE2R2 complex activates SIAH3 [SIGNOR; PMID 34199813]
- RPS27A+UBE2S complex activates SIAH3 [SIGNOR; PMID 34199813]
- RPS27A+UBE2T complex activates SIAH3 [SIGNOR; PMID 34199813]
- RPS27A+UBE2U complex activates SIAH3 [SIGNOR; PMID 34199813]
- RPS27A+UBE2V1 complex activates SIAH3 [SIGNOR; PMID 34199813]
- RPS27A+UBE2V2 complex activates SIAH3 [SIGNOR; PMID 34199813]
- RPS27A+UBE2W complex activates SIAH3 [SIGNOR; PMID 34199813]
- RPS27A+UBE2Z complex activates SIAH3 [SIGNOR; PMID 34199813]
- UBA52+UBE2A complex activates SIAH3 [SIGNOR; PMID 34199813]
- UBA52+UBE2B complex activates SIAH3 [SIGNOR; PMID 34199813]
- UBA52+UBE2C complex activates SIAH3 [SIGNOR; PMID 34199813]
- UBA52+UBE2D1 complex activates SIAH3 [SIGNOR; PMID 34199813]
- UBA52+UBE2D2 complex activates SIAH3 [SIGNOR; PMID 34199813]
- UBA52+UBE2D3 complex activates SIAH3 [SIGNOR; PMID 34199813]
- UBA52+UBE2D4 complex activates SIAH3 [SIGNOR; PMID 34199813]
- UBA52+UBE2E1 complex activates SIAH3 [SIGNOR; PMID 34199813]
- UBA52+UBE2E2 complex activates SIAH3 [SIGNOR; PMID 34199813]
- UBA52+UBE2E3 complex activates SIAH3 [SIGNOR; PMID 34199813]
- UBA52+UBE2G1 complex activates SIAH3 [SIGNOR; PMID 34199813]
- UBA52+UBE2G2 complex activates SIAH3 [SIGNOR; PMID 34199813]
- UBA52+UBE2H complex activates SIAH3 [SIGNOR; PMID 34199813]
- UBA52+UBE2I complex activates SIAH3 [SIGNOR; PMID 34199813]
- UBA52+UBE2J1 complex activates SIAH3 [SIGNOR; PMID 34199813]
- UBA52+UBE2J2 complex activates SIAH3 [SIGNOR; PMID 34199813]
- UBA52+UBE2K complex activates SIAH3 [SIGNOR; PMID 34199813]
- UBA52+UBE2L3 complex activates SIAH3 [SIGNOR; PMID 34199813]
- UBA52+UBE2L5 complex activates SIAH3 [SIGNOR; PMID 34199813]
- UBA52+UBE2L6 complex activates SIAH3 [SIGNOR; PMID 34199813]
- UBA52+UBE2M complex activates SIAH3 [SIGNOR; PMID 34199813]
- UBA52+UBE2N complex activates SIAH3 [SIGNOR; PMID 34199813]
- UBA52+UBE2NL complex activates SIAH3 [SIGNOR; PMID 34199813]
- UBA52+UBE2Q1 complex activates SIAH3 [SIGNOR; PMID 34199813]
- UBA52+UBE2Q2 complex activates SIAH3 [SIGNOR; PMID 34199813]
- UBA52+UBE2R2 complex activates SIAH3 [SIGNOR; PMID 34199813]
- UBA52+UBE2S complex activates SIAH3 [SIGNOR; PMID 34199813]
- UBA52+UBE2T complex activates SIAH3 [SIGNOR; PMID 34199813]
- UBA52+UBE2U complex activates SIAH3 [SIGNOR; PMID 34199813]
- UBA52+UBE2V1 complex activates SIAH3 [SIGNOR; PMID 34199813]
- UBA52+UBE2V2 complex activates SIAH3 [SIGNOR; PMID 34199813]
- UBA52+UBE2W complex activates SIAH3 [SIGNOR; PMID 34199813]
- UBA52+UBE2Z complex activates SIAH3 [SIGNOR; PMID 34199813]
- UBB+UBE2A complex activates SIAH3 [SIGNOR; PMID 34199813]
- UBB+UBE2B complex activates SIAH3 [SIGNOR; PMID 34199813]
- UBB+UBE2C complex activates SIAH3 [SIGNOR; PMID 34199813]
- UBB+UBE2D1 complex activates SIAH3 [SIGNOR; PMID 34199813]
- UBB+UBE2D2 complex activates SIAH3 [SIGNOR; PMID 34199813]
- UBB+UBE2D3 complex activates SIAH3 [SIGNOR; PMID 34199813]
- UBB+UBE2D4 complex activates SIAH3 [SIGNOR; PMID 34199813]
- UBB+UBE2E1 complex activates SIAH3 [SIGNOR; PMID 34199813]
- UBB+UBE2E2 complex activates SIAH3 [SIGNOR; PMID 34199813]
- UBB+UBE2E3 complex activates SIAH3 [SIGNOR; PMID 34199813]
- UBB+UBE2G1 complex activates SIAH3 [SIGNOR; PMID 34199813]
- UBB+UBE2G2 complex activates SIAH3 [SIGNOR; PMID 34199813]
- UBB+UBE2H complex activates SIAH3 [SIGNOR; PMID 34199813]
- UBB+UBE2I complex activates SIAH3 [SIGNOR; PMID 34199813]
- UBB+UBE2J1 complex activates SIAH3 [SIGNOR; PMID 34199813]
- UBB+UBE2J2 complex activates SIAH3 [SIGNOR; PMID 34199813]
- UBB+UBE2K complex activates SIAH3 [SIGNOR; PMID 34199813]
- UBB+UBE2L3 complex activates SIAH3 [SIGNOR; PMID 34199813]
- UBB+UBE2L5 complex activates SIAH3 [SIGNOR; PMID 34199813]
- UBB+UBE2L6 complex activates SIAH3 [SIGNOR; PMID 34199813]
- UBB+UBE2M complex activates SIAH3 [SIGNOR; PMID 34199813]
- UBB+UBE2N complex activates SIAH3 [SIGNOR; PMID 34199813]
- UBB+UBE2NL complex activates SIAH3 [SIGNOR; PMID 34199813]
- UBB+UBE2Q1 complex activates SIAH3 [SIGNOR; PMID 34199813]
- UBB+UBE2Q2 complex activates SIAH3 [SIGNOR; PMID 34199813]
- UBB+UBE2R2 complex activates SIAH3 [SIGNOR; PMID 34199813]
- UBB+UBE2S complex activates SIAH3 [SIGNOR; PMID 34199813]
- UBB+UBE2T complex activates SIAH3 [SIGNOR; PMID 34199813]
- UBB+UBE2U complex activates SIAH3 [SIGNOR; PMID 34199813]
- UBB+UBE2V1 complex activates SIAH3 [SIGNOR; PMID 34199813]
- UBB+UBE2V2 complex activates SIAH3 [SIGNOR; PMID 34199813]
- UBB+UBE2W complex activates SIAH3 [SIGNOR; PMID 34199813]
- UBB+UBE2Z complex activates SIAH3 [SIGNOR; PMID 34199813]
- UBC+UBE2A complex activates SIAH3 [SIGNOR; PMID 34199813]
- UBC+UBE2B complex activates SIAH3 [SIGNOR; PMID 34199813]
- UBC+UBE2C complex activates SIAH3 [SIGNOR; PMID 34199813]
- UBC+UBE2D1 complex activates SIAH3 [SIGNOR; PMID 34199813]
- UBC+UBE2D2 complex activates SIAH3 [SIGNOR; PMID 34199813]
- UBC+UBE2D3 complex activates SIAH3 [SIGNOR; PMID 34199813]
- UBC+UBE2D4 complex activates SIAH3 [SIGNOR; PMID 34199813]
- UBC+UBE2E1 complex activates SIAH3 [SIGNOR; PMID 34199813]
- UBC+UBE2E2 complex activates SIAH3 [SIGNOR; PMID 34199813]
- UBC+UBE2E3 complex activates SIAH3 [SIGNOR; PMID 34199813]
- UBC+UBE2G1 complex activates SIAH3 [SIGNOR; PMID 34199813]
- UBC+UBE2G2 complex activates SIAH3 [SIGNOR; PMID 34199813]
- UBC+UBE2H complex activates SIAH3 [SIGNOR; PMID 34199813]
- UBC+UBE2I complex activates SIAH3 [SIGNOR; PMID 34199813]
- UBC+UBE2J1 complex activates SIAH3 [SIGNOR; PMID 34199813]
- UBC+UBE2J2 complex activates SIAH3 [SIGNOR; PMID 34199813]
- UBC+UBE2K complex activates SIAH3 [SIGNOR; PMID 34199813]
- UBC+UBE2L3 complex activates SIAH3 [SIGNOR; PMID 34199813]
- UBC+UBE2L5 complex activates SIAH3 [SIGNOR; PMID 34199813]
- UBC+UBE2L6 complex activates SIAH3 [SIGNOR; PMID 34199813]
- UBC+UBE2M complex activates SIAH3 [SIGNOR; PMID 34199813]
- UBC+UBE2N complex activates SIAH3 [SIGNOR; PMID 34199813]
- UBC+UBE2NL complex activates SIAH3 [SIGNOR; PMID 34199813]
- UBC+UBE2Q1 complex activates SIAH3 [SIGNOR; PMID 34199813]
- UBC+UBE2Q2 complex activates SIAH3 [SIGNOR; PMID 34199813]
- UBC+UBE2R2 complex activates SIAH3 [SIGNOR; PMID 34199813]
- UBC+UBE2S complex activates SIAH3 [SIGNOR; PMID 34199813]
- UBC+UBE2T complex activates SIAH3 [SIGNOR; PMID 34199813]
- UBC+UBE2U complex activates SIAH3 [SIGNOR; PMID 34199813]
- UBC+UBE2V1 complex activates SIAH3 [SIGNOR; PMID 34199813]
- UBC+UBE2V2 complex activates SIAH3 [SIGNOR; PMID 34199813]
- UBC+UBE2W complex activates SIAH3 [SIGNOR; PMID 34199813]
- UBC+UBE2Z complex activates SIAH3 [SIGNOR; PMID 34199813]

Intercellular roles and location: intracellular